Organism: Homo sapiens
Source: scConnect, family

Members (11):
ABCC1, ABCC10, ABCC11, ABCC12, ABCC2, ABCC3, ABCC4, ABCC5, ABCC6, ABCC8, ABCC9

Category: ABCC subfamily